Type: protein
Organism: Homo sapiens

Targets:
1. [this protein] down-regulates the activity of CBL (indirect). PMID 19836242
2. [this protein] up-regulates the activity of CTNNB1 by dephosphorylation. PMID 25386896
3. [this protein] stabilizes EGFR by dephosphorylation at Tyr1197, Tyr1069, Tyr1092. PMID 19836242
4. [this protein] up-regulates the activity of SRC by dephosphorylation at Tyr530. PMID 26556953, PMID 15735685
5. [this protein] down-regulates the activity of CEACAM3 by dephosphorylation. PMID 35850306
6. [this protein] down-regulates ERK1/2 (protein family) by dephosphorylation. PMID 12771128
7. [this protein] down-regulates FLT1 by dephosphorylation. PMID 12771128
8. [this protein] down-regulates the activity of FLT3 by dephosphorylation. PMID 21262971
9. [this protein] down-regulates Gbeta (protein family) by dephosphorylation. PMID 12771128
10. [this protein] down-regulates INSR by dephosphorylation at Tyr1190, Tyr999, Tyr1189, Tyr1185. PMID 1715686, PMID 10734133
11. [this protein] down-regulates the activity of JAK2 by dephosphorylation at Tyr813, Tyr868. PMID 28912580
12. [this protein] down-regulates KDR by dephosphorylation at Tyr1054, Tyr1059. PMID 18936167
13. [this protein] down-regulates the activity of KDR by dephosphorylation at Tyr1054, Tyr1059. PMID 18936167
14. [this protein] down-regulates LAT by dephosphorylation. PMID 11259588
15. [this protein] down-regulates the activity of LAT by dephosphorylation. PMID 11259588
16. [this protein] down-regulates the activity of MAPK1 by dephosphorylation at Tyr205, Tyr187. PMID 19494114
17. [this protein] down-regulates MAPK1 by dephosphorylation at Tyr205. PMID 12771128, PMID 19494114
18. [this protein] down-regulates the activity of MAPK3 by dephosphorylation at Tyr204. PMID 19494114
19. [this protein] down-regulates MAPK3 by dephosphorylation. PMID 12771128
20. [this protein] down-regulates MET by dephosphorylation at Tyr1365. PMID 12475979
21. [this protein] down-regulates the activity of MET by dephosphorylation at Tyr1365, Tyr1349. PMID 12475979
22. [this protein] down-regulates the activity of PDGFRB by dephosphorylation at Tyr1021. PMID 12062403
23. [this protein] down-regulates PI3K (complex) by dephosphorylation. PMID 18348712
24. [this protein] down-regulates PIK3R1 by dephosphorylation. PMID 18348712
25. [this protein] down-regulates PLCG1 by dephosphorylation. PMID 11259588
26. [this protein] down-regulates the activity of RET by dephosphorylation at Tyr905, Tyr1062. PMID 16778204
27. [this protein] down-regulates RET by dephosphorylation at Tyr905, Tyr1062. PMID 16778204
28. [this protein] down-regulates the activity of SRC by dephosphorylation at Tyr419. PMID 22898603
29. [this protein] acts, with unknown effect, on PLCG1 by dephosphorylation. PMID 11259588
30. [this protein] up-regulates the activity of SRC by phosphorylation at Tyr1320. PMID 24583284

Regulator: PTPRJ
Identifier: Q12913
Protein name: Receptor-type tyrosine-protein phosphatase eta